L-proline biosynthesis in Lachnoclostridium phytofermentans (strain ATCC 700394 / DSM 18823 / ISDg) (Clostridium phytofermentans)

Class: Amino-acid biosynthesis

Sub-pathway: L-glutamate 5-semialdehyde from L-glutamate
Step 2 of 2: Gamma-glutamyl phosphate reductase, gene proA (Cphy_2600), UniProt A9KMV0, EC 1.2.1.41
  L-glutamate 5-semialdehyde + phosphate + NADP(+) = L-glutamyl 5-phosphate + NADPH + H(+) [RHEA:19541]
  Location: Cytoplasm
  Function: Catalyzes the NADPH-dependent reduction of L-glutamate 5-phosphate into L-glutamate 5-semialdehyde and phosphate. The product spontaneously undergoes cyclization to form 1-pyrroline-5-carboxylate.
  Evidence for the pathway: by sequence model
